MYOD1 (myogenic differentiation 1)
Homo sapiens, CollecTRI2

Regulator class: DNA-binding transcription factor
Content: signed links from curated resources and from text mining of abstracts (ExTRI2); counts in brackets are statements of an increase or a decrease

Activated targets (161):
- ABCB1: ExTRI2 (4 up, 0 down); PMID 20980337, 20037778
- ACACB: ExTRI2, HTRI, TRRUST, GOA, GEREDB, DoRothEA_A (7 up, 0 down); PMID 11076940, 12642900
- ACADM (acyl-CoA dehydrogenase medium chain): ExTRI2; PMID 33553177
- ACOX1: ExTRI2; PMID 33553177
- ACSL4 (acyl-CoA synthetase long chain family member 4): ExTRI2; PMID 11485311
- ACSL5: GEREDB; PMID 19218499
- ACTA1: ExTRI2; PMID 31383323
- ACTC1: ExTRI2, TFactS, DoRothEA_A (2 up, 0 down); PMID 2123467, 9571041, 1691195
- ADAMTSL2: ExTRI2; PMID 17509843
- AGT: ExTRI2, NTNU Curated (6 up, 0 down); PMID 8220582
- AKT2: ExTRI2 (3 up, 0 down); PMID 11948187, 7566964
- ANK1: Pavlidis2021; PMID 20142475
- ANKRD2: ExTRI2; PMID 15890200, 23824195, 22016770
- APAF1: ExTRI2; PMID 18813792
- ARNT: ExTRI2, GEREDB (2 up, 0 down); PMID 9733792
- ATP2A1: ExTRI2 (2 up, 0 down); PMID 24786561
- ATXN3: ExTRI2; PMID 15233999
- BBC3: ExTRI2 (4 up, 0 down); PMID 28918507, 19943111, 26824017
- BCL2: ExTRI2 (3 up, 1 down); PMID 28918507, 19943111, 20956382
- BDNF: ExTRI2; PMID 27662091
- BGLAP: ExTRI2; PMID 15020674
- BRCA1: ExTRI2, NTNU Curated (5 up, 0 down); PMID 20364308
- BRCA2: ExTRI2, NTNU Curated (2 up, 0 down); PMID 18765668
- CA3: ExTRI2; PMID 1904630
- CAND2: ExTRI2 (2 up, 0 down); PMID 22613845
- CAPN2: ExTRI2; PMID 12559913
- CASP9: ExTRI2; PMID 18813792
- CAT: ExTRI2 (2 up, 3 down); PMID 8589760, 8866021, 8382796, 9186056
- CAV3: ExTRI2 (2 up, 0 down); PMID 12130568, 17303423
- CCND3: ExTRI2, SIGNOR (5 up, 0 down); PMID 10373569, 11522799, 25130140
- CCNE1: GEREDB; PMID 11570822
- CDC25A (cell division cycle 25A): ExTRI2; PMID 21148633
- CDC6: ExTRI2 (3 up, 0 down); PMID 20048262
- CDH15: ExTRI2; PMID 25130140
- CDKN1A (cyclin dependent kinase inhibitor 1A): ExTRI2, SIGNOR, GEREDB, NTNU Curated (40 up, 5 down); PMID 25211658, 10373569, 16351709, 18521215, 17959144, 14749395, 18211587, 7863327 and 24 more
- CDKN1C: ExTRI2, Pavlidis2021 (14 up, 1 down); PMID 25005473, 22740650, 15890200, 32934320, 27611768, 15254975, 18513743, 16405903 and 3 more
- CDKN3: ExTRI2 (2 up, 0 down); PMID 9215525, 18521215
- CDON: ExTRI2; PMID 15572127, 9786951
- CDR1-AS: ExTRI2 (2 up, 0 down); PMID 31323434
- CELF1: ExTRI2; PMID 30281408
- CHEK1: ExTRI2; PMID 21148633
- CHRNB1: ExTRI2; PMID 16275751
- CKM: ExTRI2, TFactS, NTNU Curated (16 up, 1 down); PMID 9016574, 18211587, 1313772, 9690516, 1668275, 9024793, 15908587, 12196028 and 11 more
- CLOCK: ExTRI2; PMID 30789342
- COL11A2: ExTRI2 (2 up, 0 down); PMID 18813792
- COX4I1: ExTRI2; PMID 33553177
- CRBN (cereblon): ExTRI2; PMID 37856545
- CTSB: ExTRI2 (2 up, 0 down); PMID 12553720
- CYCS: ExTRI2; PMID 33553177
- DBN1: ExTRI2; PMID 28865032
- DES: ExTRI2, TFactS, SIGNOR, GEREDB, Pavlidis2021 (17 up, 3 down); PMID 25653159, 8276797, 8062833, 8382796, 9497371, 24331373, 7969178, 2172969 and 6 more
- DLK1: ExTRI2; PMID 15300513
- DLL1: ExTRI2, GEREDB (2 up, 0 down); PMID 10202155, 15300513, 34370738, 33637744
- DMD: ExTRI2, TFactS, GEREDB, NTNU Curated (13 up, 0 down); PMID 8784808, 11259421, 22727434, 24331373, 1316911, 19352326, 21266958, 17303423 and 4 more
- DTNA: ExTRI2; PMID 31940280
- DUSP1: ExTRI2; PMID 20371627
- DYRK1B (dual specificity tyrosine phosphorylation regulated kinase 1B): ExTRI2; PMID 12902328
- DYSF: ExTRI2; PMID 17303423
- E2F1: ExTRI2, GEREDB (3 up, 0 down); PMID 11570822
- EBF1: ExTRI2; PMID 27302134
- EIF2AK2: ExTRI2; PMID 12162885
- EIF4A1: ExTRI2; PMID 24466343
- EIF4A2 (eukaryotic translation initiation factor 4A2): ExTRI2; PMID 24466343
- ETV4: ExTRI2; PMID 10037786
- EYA2: ExTRI2 (2 up, 0 down); PMID 24331373, 21078671
- FGF1: ExTRI2; PMID 16672693
- FGF21: ExTRI2 (2 up, 0 down); PMID 25055037, 27966786
- FGF4: ExTRI2 (3 up, 0 down); PMID 15183731, 10985858, 15942670
- FITM1: ExTRI2; PMID 26492245
- FRG2: ExTRI2; PMID 15520407
- FST: SIGNOR (2 up, 0 down); PMID 15130492
- GLB1: ExTRI2; PMID 9703980
- H19: ExTRI2, Pavlidis2021 (3 up, 0 down); PMID 23406902, 37852400
- HBEGF: ExTRI2, TRRUST, GEREDB (5 up, 0 down); PMID 22641673, 7629148
- HLA-C: ExTRI2 (3 up, 0 down); PMID 10797389, 12165680, 16926385, 34510713, 27405982
- HSPB2 (heat shock protein family B (small) member 2): ExTRI2; PMID 10625651
- HSPB3: ExTRI2; PMID 10625651
- ID3: ExTRI2; PMID 12167713
- IFRD1: ExTRI2; PMID 15743821
- IGF2 (insulin like growth factor 2): ExTRI2 (4 up, 0 down); PMID 16600215, 28039048, 8907701
- IGFBP5: ExTRI2, GEREDB (2 up, 0 down); PMID 16275751, 11978764
- IGHMBP2 (immunoglobulin mu DNA binding protein 2): ExTRI2; PMID 19269978
- IGLL1: ExTRI2; PMID 10779354
- ITGA7: ExTRI2, SIGNOR (3 up, 0 down); PMID 8798472
- JUN: ExTRI2; PMID 11877423
- KCNQ1OT1: ExTRI2 (2 up, 0 down); PMID 27611768, 22740650
- KLF15 (KLF transcription factor 15): ExTRI2; PMID 21937448
- MAF: ExTRI2; PMID 14521912
- MAFB: ExTRI2, GEREDB (3 up, 0 down); PMID 10721736, 10642889
- MDM4: ExTRI2; PMID 32328189
- MEF2A: ExTRI2, GEREDB (4 up, 0 down); PMID 14550531, 12709441, 9525963, 22875667, 10617583, 10322110
- MEF2C: ExTRI2, GEREDB (6 up, 1 down); PMID 10322110, 32934320, 14550531, 27302134, 28927261, 12135755, 21136170, 23230269
- MEG3: ExTRI2 (2 up, 0 down); PMID 37506369
- MEOX1: ExTRI2 (2 up, 0 down); PMID 24331373, 21078671
- MIR1-1: GEREDB; PMID 20566686
- MIR182: ExTRI2; PMID 26314219
- MIR206 (microRNA 206): ExTRI2, GEREDB (10 up, 2 down); PMID 17459947, 17030984, 33952351, 26272918, 22541669, 20956382, 18619954
- MLC1: ExTRI2 (4 up, 0 down); PMID 1382061, 2311584, 7589251, 1847512
- MNDA: ExTRI2 (4 up, 0 down); PMID 10958697, 12162885, 11940648
- MSTN: ExTRI2; PMID 15189813, 15192448, 23092945
- MUTYH: ExTRI2; PMID 24331373
- MYCL: ExTRI2, GEREDB (2 up, 0 down); PMID 16275751
- MYF6: ExTRI2, TFactS; PMID 7852366, 9893174, 2300571
- MYH14: ExTRI2 (2 up, 0 down); PMID 17060497, 1371288
- MYH7: ExTRI2, SIGNOR, GEREDB (5 up, 0 down); PMID 17111365, 35842589, 29333723
- MYL1 (myosin light chain 1): ExTRI2, TFactS; PMID 1382061
- MYL11: ExTRI2; PMID 1341036
- MYL2 (myosin light chain 2): ExTRI2 (4 up, 0 down); PMID 8589760, 8400402
- MYL4: ExTRI2, NTNU Curated (2 up, 0 down); PMID 7623850, 2311584
- MYL6: ExTRI2; PMID 1847512
- MYOD1: NTNU Curated (2 up, 0 down); PMID 9056669, 11751456
- MYOG: ExTRI2, TFactS, SIGNOR, NTNU Curated (79 up, 7 down); PMID 18676376, 12694204, 15870273, 20466877, 11279181, 21543328, 12782625, 22727434 and 81 more
- MYRF: ExTRI2; PMID 20059953
- NEB: ExTRI2; PMID 17303423
- NECTIN1 (nectin cell adhesion molecule 1): ExTRI2; PMID 18215268
- NEU1 (neuraminidase 1): ExTRI2, TFactS, GEREDB (4 up, 0 down); PMID 14597183, 16216242
- NGFR: GEREDB; PMID 9588207
- NOG: ExTRI2; PMID 17060497
- NOTCH3: ExTRI2; PMID 23055528
- NPTX1: ExTRI2; PMID 12167713
- PARP1: ExTRI2 (2 up, 0 down); PMID 33997706
- PAX3: ExTRI2 (2 up, 4 down); PMID 20956382, 24331373, 15245757
- PCYT2: ExTRI2; PMID 19646513
- PDGFA: ExTRI2; PMID 11060232
- PDK4: ExTRI2; PMID 33553177
- PIK3C2A: ExTRI2; PMID 26041816
- PJA1 (praja ring finger ubiquitin ligase 1): SIGNOR (2 up, 0 down); PMID 28067271
- PLAU: ExTRI2, NTNU Curated (4 up, 0 down); PMID 9066006
- PLN: ExTRI2; PMID 11772882
- POU5F1: ExTRI2; PMID 23794713
- PPARG: ExTRI2 (3 up, 0 down); PMID 26944559
- PPARGC1A: ExTRI2, GEREDB, Pavlidis2021 (9 up, 0 down); PMID 19553684, 16527841, 33553177, 19522704
- RB1: ExTRI2, SIGNOR, GEREDB, Pavlidis2021 (9 up, 1 down); PMID 10373569, 10601020, 16936743, 12665587, 7970718, 27229136, 14754880, 11570822
- RBPJ: ExTRI2; PMID 32328189
- RRAD: ExTRI2; PMID 16221735
- RSPRY1: ExTRI2 (2 up, 0 down); PMID 26497270
- RUNX1: ExTRI2, GEREDB (2 up, 0 down); PMID 16275751
- RUNX2: ExTRI2 (2 up, 0 down); PMID 15020674
- SGCG: ExTRI2, GEREDB; PMID 11179961
- SIX1: ExTRI2 (2 up, 0 down); PMID 16275751, 21078671
- SLC6A6: ExTRI2 (2 up, 0 down); PMID 16318624
- SMAD7: ExTRI2 (2 up, 0 down); PMID 16880533
- SNAI1: ExTRI2; PMID 27812537
- SNAI2: ExTRI2; PMID 33420019, 12023284
- SP7: ExTRI2 (6 up, 0 down); PMID 18372333, 15020674
- SPP1: ExTRI2; PMID 16275751
- TAS1R1: ExTRI2 (3 up, 0 down); PMID 34492379
- TCAP: ExTRI2; PMID 21305318, 30789342
- TCEAL7: ExTRI2; PMID 35336819
- TGFB1: ExTRI2; PMID 31383323
- TNFRSF18: ExTRI2; PMID 10798444
- TNNC1 (troponin C1, slow skeletal and cardiac type): ExTRI2; PMID 8114720
- TNNI3: ExTRI2; PMID 8413291
- TP73: ExTRI2, GEREDB (3 up, 0 down); PMID 18513743, 16007124
- TRIM72: ExTRI2, GEREDB (4 up, 0 down); PMID 20139895, 20399744
- TRRAP: ExTRI2 (3 up, 0 down); PMID 16556763
- UCP2: ExTRI2, GEREDB (2 up, 0 down); PMID 18047787, 10333481
- UCP3: ExTRI2, GEREDB, NTNU Curated (10 up, 0 down); PMID 18047787, 17204145, 12843208, 11024001, 15496137
- VEGFA: ExTRI2, SIGNOR (3 up, 0 down); PMID 18094043
- VIM (vimentin): ExTRI2 (3 up, 0 down); PMID 31383323, 1371288, 27812537
- XIRP1: ExTRI2; PMID 17855775

Repressed targets (51):
- BCL2L1 (BCL2 like 1): ExTRI2; PMID 20956382
- CADM1 (cell adhesion molecule 1): ExTRI2; PMID 15501219
- CCNA2 (cyclin A2): ExTRI2; PMID 8400456
- CCNB1 (cyclin B1): ExTRI2, NTNU Curated (0 up, 3 down); PMID 9013546
- CCND1 (cyclin D1): ExTRI2, NTNU Curated (0 up, 4 down); PMID 20940258, 25006242
- CDH1 (cadherin 1): ExTRI2 (0 up, 2 down); PMID 31383323, 27812537
- ESR1 (estrogen receptor 1): ExTRI2 (0 up, 4 down); PMID 28842253
- FBXO32 (F-box protein 32): ExTRI2; PMID 30304480
- FOS (Fos proto-oncogene, AP-1 transcription factor subunit): ExTRI2, NTNU Curated (0 up, 5 down); PMID 8386804, 8400456
- FOSL1 (FOS like 1, AP-1 transcription factor subunit): ExTRI2 (1 up, 2 down); PMID 25006242
- FOXO1 (forkhead box O1): ExTRI2; PMID 21321994, 20142475
- FSTL1 (follistatin like 1): ExTRI2 (0 up, 3 down); PMID 17030984
- FUT4 (fucosyltransferase 4): ExTRI2 (0 up, 3 down); PMID 31831855
- HEY1 (hes related family bHLH transcription factor with YRPW motif 1): ExTRI2; PMID 19917614
- IGF1 (insulin like growth factor 1): ExTRI2; PMID 10037786
- IGF1R (insulin like growth factor 1 receptor): ExTRI2; PMID 28117277
- IGKV4-1 (immunoglobulin kappa variable 4-1): ExTRI2 (1 up, 1 down); PMID 16260616
- ISCU (iron-sulfur cluster assembly enzyme): ExTRI2; PMID 23035118
- KIF18A (kinesin family member 18A): ExTRI2; PMID 32094263
- KLF4 (KLF transcription factor 4): ExTRI2; PMID 33952351
- MIR378A (microRNA 378a): ExTRI2 (2 up, 1 down); PMID 21471220, 32602911
- MIR494 (microRNA 494): ExTRI2; PMID 26519878
- MMP9 (matrix metallopeptidase 9): ExTRI2 (0 up, 2 down); PMID 18813792, 21148633
- MSC (musculin): ExTRI2; PMID 21471220
- MUSK (muscle associated receptor tyrosine kinase): ExTRI2 (1 up, 1 down); PMID 15964791, 12832540
- MYF5 (myogenic factor 5): ExTRI2, GEREDB (6 up, 8 down); PMID 1330322, 11934152, 9776086, 15367664, 22727434, 17060497, 12063168, 9893174 and 7 more
- MYH2 (myosin heavy chain 2): ExTRI2 (2 up, 1 down); PMID 22727434, 26499038, 33441918
- NRN1 (neuritin 1): ExTRI2; PMID 15501219
- PATZ1 (POZ/BTB and AT hook containing zinc finger 1): ExTRI2; PMID 28609469
- PAX7 (paired box 7): ExTRI2 (2 up, 2 down); PMID 21321994, 20362276, 21078671, 15277541, 24554430
- PLAUR (plasminogen activator, urokinase receptor): ExTRI2 (0 up, 2 down); PMID 18813792, 21148633
- PRDM16 (PR/SET domain 16): ExTRI2 (2 up, 3 down); PMID 22859371, 28117277, 28535373
- PRIMA1 (proline rich membrane anchor 1): ExTRI2; PMID 17324938
- RECK (reversion inducing cysteine rich protein with kazal motifs): ExTRI2, GEREDB (0 up, 3 down); PMID 16007210
- SDC1 (syndecan 1): ExTRI2; PMID 8049475, 9218485
- SGCA (sarcoglycan alpha): ExTRI2, GEREDB, Pavlidis2021 (7 up, 2 down); PMID 16797743, 18078839, 25091331, 17980442
- SLC2A1 (solute carrier family 2 member 1): ExTRI2, GEREDB (0 up, 5 down); PMID 9148896, 10556032
- SMOX (spermine oxidase): ExTRI2; PMID 36755974
- SP1 (Sp1 transcription factor): SIGNOR (0 up, 3 down); PMID 9148896
- SVEP1 (sushi, von Willebrand factor type A, EGF and pentraxin domain containing 1): ExTRI2; PMID 20052625
- TLR4 (toll like receptor 4): ExTRI2; PMID 21850221
- TLR6 (toll like receptor 6): ExTRI2; PMID 21850221
- TLR7 (toll like receptor 7): ExTRI2; PMID 21850221
- TLR8 (toll like receptor 8): ExTRI2; PMID 21850221
- TLR9 (toll like receptor 9): ExTRI2; PMID 21850221
- TRIM63 (tripartite motif containing 63): ExTRI2; PMID 30304480
- TTC39C (tetratricopeptide repeat domain 39C): ExTRI2; PMID 31188487
- TWIST1 (twist family bHLH transcription factor 1): ExTRI2 (0 up, 3 down); PMID 26272918
- UCP1 (uncoupling protein 1): ExTRI2; PMID 22859371
- UTRN (utrophin): ExTRI2 (0 up, 3 down); PMID 17030984, 12832540
- VGLL2 (vestigial like family member 2): GEREDB; PMID 19833199

Targets with no sign in the literature, given a positive sign by the database's default rules (74):
- ABCB6 (ATP binding cassette subfamily B member 6 (LAN blood group)): ExTRI2; PMID 8798647
- MYH7B (myosin heavy chain 7B): ExTRI2, NTNU Curated; PMID 22638570
- TAS1R3 (taste 1 receptor member 3): ExTRI2; PMID 26545778
- EIF3K (eukaryotic translation initiation factor 3 subunit K): ExTRI2; PMID 1939278
- NES (nestin): ExTRI2; PMID 18535751
- RAPSN (receptor associated protein of the synapse): ExTRI2; PMID 12832540
- PDHA1 (pyruvate dehydrogenase E1 subunit alpha 1): ExTRI2; PMID 37554180
- HDAC11 (histone deacetylase 11): ExTRI2; PMID 37663282
- SQSTM1 (sequestosome 1): ExTRI2; PMID 10458914
- ID1 (inhibitor of DNA binding 1): ExTRI2; PMID 32300280, 15163661
- PTEN (phosphatase and tensin homolog): ExTRI2; PMID 20142475
- TMEM182 (transmembrane protein 182): ExTRI2; PMID 34427057
- MLIP (muscular LMNA interacting protein): ExTRI2; PMID 27229136
- TGFBR3 (transforming growth factor beta receptor 3): ExTRI2; PMID 12399463
- BARX2 (BARX homeobox 2): ExTRI2, NTNU Curated; PMID 12486129
- TEAD2 (TEA domain transcription factor 2): ExTRI2; PMID 16267055
- MIR486-1 (microRNA 486-1): ExTRI2; PMID 24980554, 20142475
- DAPK2 (death associated protein kinase 2): ExTRI2; PMID 15501219
- CTF1 (cardiotrophin 1): ExTRI2; PMID 10860769
- ACHE (acetylcholinesterase (Yt blood group)): NTNU Curated; PMID 21865157
- CHRNA1 (cholinergic receptor nicotinic alpha 1 subunit): TFactS
- DMPK (DM1 protein kinase): ExTRI2; PMID 12130568
- PLCG1 (phospholipase C gamma 1): ExTRI2; PMID 9892736
- NAP1L1 (nucleosome assembly protein 1 like 1): ExTRI2; PMID 16478798
- MYH6 (myosin heavy chain 6): ExTRI2; PMID 26499038, 29331478, 11551968
- FSD1 (fibronectin type III and SPRY domain containing 1): ExTRI2; PMID 15951802
- TTN (titin): ExTRI2; PMID 8784808
- BMAL1 (basic helix-loop-helix ARNT like 1): ExTRI2; PMID 30789342
- NDUFA1 (NADH:ubiquinone oxidoreductase subunit A1): ExTRI2; PMID 8938439
- TRAF7 (TNF receptor associated factor 7): ExTRI2; PMID 20948544
- KLHL40 (kelch like family member 40): ExTRI2; PMID 24361185
- HES6 (hes family bHLH transcription factor 6): ExTRI2; PMID 21501606
- CRABP2 (cellular retinoic acid binding protein 2): ExTRI2; PMID 23383201
- EP300 (EP300 lysine acetyltransferase): ExTRI2; PMID 16478798
- CHRNG (cholinergic receptor nicotinic gamma subunit): TFactS
- RBM38 (RNA binding motif protein 38): GEREDB; PMID 20338237
- S100A6 (S100 calcium binding protein A6): ExTRI2; PMID 15890200
- MEF2D (myocyte enhancer factor 2D): ExTRI2; PMID 9525963
- PGC (progastricsin): ExTRI2; PMID 1375095
- ZBTB18 (zinc finger and BTB domain containing 18): ExTRI2; PMID 20059953
- LRRN1 (leucine rich repeat neuronal 1): ExTRI2; PMID 15501219
- PPARGC1B (PPARG coactivator 1 beta): ExTRI2; PMID 27705798, 32602911
- DAG1 (dystroglycan 1): ExTRI2; PMID 35330913
- JAG2 (jagged canonical Notch ligand 2): ExTRI2; PMID 10662552
- NCAM1 (neural cell adhesion molecule 1): ExTRI2; PMID 8395402
- SERPINE2 (serpin family E member 2): ExTRI2; PMID 8268720
- MB (myoglobin): TFactS
- EZH2 (enhancer of zeste 2 polycomb repressive complex 2 subunit): ExTRI2; PMID 28067271
- EGFR (epidermal growth factor receptor): ExTRI2; PMID 12832540
- GSS (glutathione synthetase): ExTRI2; PMID 29730257
- TBP (TATA-box binding protein): ExTRI2; PMID 26387956
- MIR29A (microRNA 29a): ExTRI2; PMID 24074615
- CSF3 (colony stimulating factor 3): ExTRI2; PMID 31736098
- WNT4 (Wnt family member 4): ExTRI2; PMID 19732466
- CAPN6 (calpain 6): ExTRI2; PMID 12023284
- YBX1 (Y-box binding protein 1): ExTRI2; PMID 26279143
- INPP5K (inositol polyphosphate-5-phosphatase K): GEREDB; PMID 20336382
- CDH2 (cadherin 2): ExTRI2; PMID 8395402
- PGAM2 (phosphoglycerate mutase 2): ExTRI2; PMID 1328854
- CLCN5 (Cl-/H+ antiporter 5): ExTRI2; PMID 31212688
- MVP (major vault protein): ExTRI2; PMID 24173679
- PEG3 (paternally expressed 3): ExTRI2; PMID 15501219, 27104590
- CD52 (CD52 molecule): ExTRI2; PMID 8318458
- MTOR (mechanistic target of rapamycin kinase): ExTRI2; PMID 29411313
- CKMT2 (creatine kinase, mitochondrial 2): ExTRI2; PMID 17942416, 1917943
- ACTA2 (actin alpha 2, smooth muscle): ExTRI2, NTNU Curated; PMID 19269978, 10654256
- DKK4 (dickkopf Wnt signaling pathway inhibitor 4): ExTRI2; PMID 16077958
- SLC9A2 (solute carrier family 9 member A2): TRRUST; PMID 11254504
- MBP (myelin basic protein): ExTRI2; PMID 7531995
- SMTNL1 (smoothelin like 1): ExTRI2; PMID 21352594
- ROBO2 (roundabout guidance receptor 2): ExTRI2; PMID 21653616
- CLCN1 (chloride voltage-gated channel 1): ExTRI2; PMID 7961681
- SLC2A4 (solute carrier family 2 member 4): ExTRI2, NTNU Curated; PMID 18326493, 15654919
- SYTL2 (synaptotagmin like 2): ExTRI2; PMID 15501219
